A pathway curated in 1 organisms.

Members:
- Surfactin synthase subunit 1, 1 protein
- Surfactin synthase subunit 2, 1 protein
- Surfactin synthase subunit 3, 1 protein
- Surfactin synthase thioesterase subunit (EC 3.1.2.-), 1 protein

Pathway: surfactin biosynthesis (antibiotic biosynthesis).
